EC 3.4.21.62: Subtilisin (BRENDA) (part 7 of 11)
Reaction: Hydrolysis of proteins with broad specificity for peptide bonds, and a preference for a large uncharged residue in P1. Hydrolyses peptide amides
Variants in Lederbergia lentus: M222C (site-directed mutagenesis combined with chemical modification) [DeSantis 1998]; S156C (site-directed mutagenesis combined with chemical modification) [DeSantis 1998]; S166C (site-directed mutagenesis combined with chemical modification) [DeSantis 1998, DeSantis 1999]; V104S/L124M/P129S/S130G/P131E/A133S/T134L/L135I (mutant containing the highly flexible region of psychrophilic enzyme TA39 subtilisin. Mutant shows the same temperature optimum and pH-profile as wild-type, but higher specificity for substrate succinyl-L-Ala-L-Ala-L-Pro-L-Phe-4-nitroanilide and broader substrate specificity. Mutant has a decreased thermostability, but increased activity at low temperature) [Tindbaek 2004]
Subunits in Lederbergia lentus: monomer [Webb 2000]
Stability in Lederbergia lentus: subtilisin is readily capable of degrading itself [Kuhn 1998]
Crystal structure in Lederbergia lentus: at 1.4 A resolution [Goddette 1992]; crystal structure at 1.4 A resolution [Betzel 1992]; hanging drop vapor diffusion, crystals belong to the orthorhombic space group P2(1)2(1)2(1) with unit cell dimensions of 52.65 A, 61.25 A and 74.75 A [Kuhn 1998]
Purification in Lederbergia lentus: wild-type and mutant enzymes [DeSantis 1998]
Application in Lederbergia lentus: detergent (easy and flexible green fluorescence protein based assay for enzymic activity, which is performed under almost authentic washing conditions) [Chaparro-Riggers 2005]
Names used in Lederbergia lentus: Subtilisin BL [Goddette 1992]; BLS [Kuhn 1998]; EC 3.4.21.14 (formerly included in) [DeSantis 1998, DeSantis 1999]; SBL [DeSantis 1999, Davis 1999]
Organism in Lederbergia lentus: Savinase TM [Betzel 1992]

Protein in Thermococcus kodakarensis: studied in [Tanaka 2006, Tanaka 2007, Pulido 2007a, Pulido 2007b, Takeuchi 2009, Foophow 2010]; TK1689 (Q5JIZ5) [Uehara 2012]
Substrates and products in Thermococcus kodakarensis: N-succinyl-Ala-Ala-Pro-Phe-p-nitroanilide + H2O -> N-succinyl-Ala-Ala-Pro-Phe + p-nitroaniline [Tanaka 2007, Pulido 2007a, Pulido 2007b, Foophow 2010]; casein + H2O -> ? [Pulido 2007a]; azocasein + H2O -> ? [Pulido 2007b, Foophow 2010]; autoprocessing of Pro-subtilisin-like serine protease [Foophow 2010]; oxidized insulin chain B + H2O -> ? (is cleaved by subtilisin-like serine protease at multiple sites, preferably at the C-termini of the hydrophobic residues, such as Tyr, Phe, Leu, Val and Ala. This peptide is also cleaved by subtilisin at the C-termini of the hydrophobic residues, but at more specific sites) [Foophow 2010]
Metals and ions in Thermococcus kodakarensis: Ca2+ (six calcium ions bind to pro-S255A at the loop regions. The at least six Ca2+ ions bind to pro-S255A too tightly to be removed by dialysis) [Tanaka 2006]; Ca2+ (calcium ion binds weakly to the Ca-7 site in the unautoprocessed form, but is trapped upon autoprocessing. The Ca-7 site is required to promote the autoprocessing reaction by stabilizing the autoprocessed form, in which the new N-terminus of the mature domain is structurally disordered) [Tanaka 2007]; Ca2+ [Pulido 2007a, Pulido 2007b]; Ca2+ Ca2+-binding loop is required for folding of subtilisin but does not seriously contribute to the stabilization of subtilisin in a native structure [Takeuchi 2009]; unlike subtilisin, subtilisin-like serine protease does not require Ca2+ for folding [Foophow 2010]; Ca2+ (the enzyme contains 7 Ca2+ ions, 4 of which are responsible for folding requirement of Ca2+ ions for the hyperthermostability of Tk-subtilisin, the Ca1, Ca6, and Ca7 ions, especially the Ca1 ion, contribute to the hyperthermostabilization of Tk-subtilisin) [Uehara 2012]
Activators (+) in Thermococcus kodakarensis: unlike subtilisin, subtilisin-like serine protease does not require propeptide for folding [Foophow 2010]
Inhibitors (-) in Thermococcus kodakarensis: diisopropylphosphofluoridate [Tanaka 2007]; propeptide (inhibition in a concentration-dependent manner. Wild-type propeptide is more potent than G56W-, G56S- and G56E-propeptide) [Pulido 2007a]; enzymatic activity of mature subtilisin is inhibited by G56S-propeptide and wild-type propeptide in a concentration-dependent manner [Pulido 2007b]; EDTA (subtilisin exhibits little activity at 80°C in the presence of 10 mM. Subtilisin-like serine protease is fully active even in the presence of 10 mM EDTA) [Foophow 2010]; guanidine hydrochloride (at 2 M inhibits subtilisin-like serine protease by 35% and at 4 M almost completely, whereas it has no inhibitory effect on subtilisin) [Foophow 2010]; subtilisin-like serine protease is fully resistant to treatment with 2-5% SDS, 4-8 M urea, 10% Tween-20 or 10% Triton X-100. In gel assay, subtilisin-like serine protease is fully denatured prior to SDS-PAGE by trichloroacetic acid treatment, followed by boiling for 5 min in the presence of SDS [Foophow 2010]
KM in Thermococcus kodakarensis: 0.11 mM for N-succinyl-Ala-Ala-Pro-Phe-p-nitroanilide (subtilisin-like serine protease, at 20°C, in 50 mM Tris-HCl buffer, pH 7.5) [Foophow 2010]; 0.41 mM for N-succinyl-Ala-Ala-Pro-Phe-p-nitroanilide (subtilisin-like serine protease, at 80°C, in 50 mM Tris-HCl buffer, pH 7.5) [Foophow 2010]; 2.4 mM for N-succinyl-Ala-Ala-Pro-Phe-p-nitroanilide (subtilisin, at 20°C, in 50 mM Tris-HCl buffer, pH 8.0) [Foophow 2010]; 7.9 mM for N-succinyl-Ala-Ala-Pro-Phe-p-nitroanilide (subtilisin, at 80°C, in 50 mM Tris-HCl buffer, pH 8.0) [Foophow 2010]
kcat in Thermococcus kodakarensis: 1.6 s-1 for N-succinyl-Ala-Ala-Pro-Phe-p-nitroanilide (subtilisin-like serine protease, at 20°C, in 50 mM Tris-HCl buffer, pH 7.5) [Foophow 2010]; 14 s-1 for N-succinyl-Ala-Ala-Pro-Phe-p-nitroanilide (subtilisin, at 20°C, in 50 mM Tris-HCl buffer, pH 8.0) [Foophow 2010]; 25 s-1 for N-succinyl-Ala-Ala-Pro-Phe-p-nitroanilide (subtilisin-like serine protease, at 80°C, in 50 mM Tris-HCl buffer, pH 7.5) [Foophow 2010]; 440 s-1 for N-succinyl-Ala-Ala-Pro-Phe-p-nitroanilide (subtilisin, at 80°C, in 50 mM Tris-HCl buffer, pH 8.0) [Foophow 2010]
kcat/KM in Thermococcus kodakarensis: 6 mM-1 s-1 for N-succinyl-Ala-Ala-Pro-Phe-p-nitroanilide (subtilisin, at 20°C, in 50 mM Tris-HCl buffer, pH 8.0) [Foophow 2010]; 15 mM-1 s-1 for N-succinyl-Ala-Ala-Pro-Phe-p-nitroanilide (subtilisin-like serine protease, at 20°C, in 50 mM Tris-HCl buffer, pH 7.5) [Foophow 2010]; 56 mM-1 s-1 for N-succinyl-Ala-Ala-Pro-Phe-p-nitroanilide (subtilisin, at 80°C, in 50 mM Tris-HCl buffer, pH 8.0) [Foophow 2010]; 62 mM-1 s-1 for N-succinyl-Ala-Ala-Pro-Phe-p-nitroanilide (subtilisin-like serine protease, at 80°C, in 50 mM Tris-HCl buffer, pH 7.5) [Foophow 2010]
Specific activity in Thermococcus kodakarensis: 510 µmol/min/mg (subtilisin-like serine protease) [Foophow 2010]; 3100 µmol/min/mg (subtilisin) [Foophow 2010]
Function in Thermococcus kodakarensis: physiological function (Pro-subtilisin-like serine protease consists of an N-terminal propeptide (Ala1-Ala113), a mature domain (subtilisin-like serine protease, Val114-Val539) and a C-terminal propeptide (Asp540-Gly640)) [Foophow 2010]
Post-translational modification in Thermococcus kodakarensis: proteolytic modification (the enzyme matures from the inactive precursor, Pro-Tk-subtilisin (Pro-TKS), upon autoprocessing and degradation of the propeptide (Tkpro)) [Uehara 2012]
Variants in Thermococcus kodakarensis: S255A (active-site mutant of pro-subtilisin. Accumulates in cells in inclusion bodies like pro-subtilisin) [Tanaka 2006]; S324A (pro-subtilisin, which is not autoprocessed at all when the active site serine residue is replaced with Ala. Is refolded in the presence of Ca2+) [Tanaka 2007]; S324C (propeptide:subtilisin complex is stable) [Tanaka 2007]; G56E (Pro-G56E gives a halo at temperatures equal or higher than 60 °C) [Pulido 2007a]; G56F (Pro-G56F gives a halo only at temperatures equal or higher than 70 °C) [Pulido 2007a]; G56S (Pro-G56S gives a halo from 40-80°C) [Pulido 2007a]; G56W (Pro-G56W gives a halo only at 80 °C like the wild-type) [Pulido 2007a]; S324A (active-site mutant of Pro-subtilisin) [Pulido 2007a]; E61G (pro-subtilisin mutant, exhibits a halo-forming activity at 80, 70 and 60°C) [Pulido 2007b]; E61K (pro-subtilisin mutant, exhibits a halo-forming activity at 80, 70 and 60°C) [Pulido 2007b]; G56S (pro-subtilisin mutant, does not seriously affect the structure of pro-subtilisin. Is more effectively matured than pro-subtilisin at lower temperatures) [Pulido 2007b]; G56S/T135S (low-temperature adaptation of prepro-G56S/T135S-subtilisin) [Pulido 2007b]; DELTACa2-Pro-S324A does not completely lose the ability to fold into a native structure, probably because binding of the water molecule to the position corresponding to the Ca2 site and movement of the epsilon-amino group of Lys213 to the position corresponding to the Ca3 site compensate at least partly for the destabilization of the structure of the Ca2+-binding loop caused by the removal of the Ca2 or Ca3 site [Takeuchi 2009]; DELTACa3-Pro-S324A does not completely lose the ability to fold into a native structure, probably because binding of the water molecule to the position corresponding to the Ca2 site and movement of the epsilon-amino group of Lys213 to the position corresponding to the Ca3 site compensate at least partly for the destabilization of the structure of the Ca2+-binding loop caused by the removal of the Ca2 or Ca3 site [Takeuchi 2009]; DELTAloop-subtilisin the unique insertion sequence of subtilisin (Pro207-Asp226) is removed and Gly206,Ala228, and Glu229 are replaced with Asn, Met, and Asp, respectively. Lacks the Ca2+-binding loop, completely loses the ability to fold into a native structure [Takeuchi 2009]; S324A Pro-S324A represents the active site mutant of pro-subtilisin, Pro-S324A is used to construct mutant proteins to prevent their autoprocessing and self-degradation [Takeuchi 2009]
Variants in Thermococcus kodakarensis: S359A (active site mutant. Upon overproduction, Pro-S359A accumulates in the cells in a soluble form) [Foophow 2010]; construction of pro-enzyme derivatives lacking the Ca1 ion (Pro-TKS/DELTACa1), Ca6 ion (Pro-TKS/DELTACa6), and Ca7 ion (Pro-TKS/DELTACa7), and their active site mutants, Pro-S324A/DELTACa1, Pro-S324A/DELTACa6, and Pro-S324A/DELTACa7, respectively. Mutants Pro-TKS/DELTACa6 and Pro-TKS/DELTACa7 fully mature into their active forms upon incubation at 80°C for 30 min like the wild-type enzyme. In contrast, mutant Pro-TKS/DELTACa1 matures poorly at 80°C because of the instability of its mature domain. Refolding rates of all Pro-S324A derivatives are comparable to that of Pro-S324A (active site mutant of wild-type pro-enzyme), indicating that these Ca(2+) ions are not needed for folding of Tk-subtilisin [Uehara 2012]; S324A (site-directed mutagenesis, active site mutant) [Uehara 2012]
Subunits in Thermococcus kodakarensis: monomer (pro-S255A, SDSPAGE) [Tanaka 2006]; monomer (1* 42000, gel filtration, subtilisin-like serine protease. 1 * 65000, SDS-PAGE, Pro-S359A) [Foophow 2010]
Molecular weight in Thermococcus kodakarensis: 45000 Da (pro-S255A, gel filtration) [Tanaka 2006]; 44000 Da (Pro-subtilisin-like serine protease derivative with N- and/or C-terminal truncation, gel filtration) [Foophow 2010]; 44200 Da (subtilisin-like serine protease, sequence analysis) [Foophow 2010]; 55000 Da (Pro-subtilisin-like serine protease derivative with N- and/or C-terminal truncation, gel filtration) [Foophow 2010]; 65000 Da (Pro-subtilisin-like serine protease, gel filtration) [Foophow 2010]; 68630 Da (Pro-subtilisin-like serine protease, sequence analysis) [Foophow 2010]
pH range in Thermococcus kodakarensis: 7-11.5 (subtilisin-like serine protease: pH 7.0-11.5, subtilisin: pH 8.0 and 11.5) [Foophow 2010]
Temperature optimum in Thermococcus kodakarensis: 80 °C [Tanaka 2007]; 100 °C (subtilisin-like serine protease: 100°C, subtilisin: 90°C) [Foophow 2010]; 80 °C (assay at) [Uehara 2012]
Temperature range in Thermococcus kodakarensis: 40-80 °C [Pulido 2007a]; 20-80 °C (G56S-propeptide is almost completely degraded within 510 min at 80°C, 1530 min at 60°C and 3 h at 40°C, but is not completely degraded upon incubation for 3 h at 20°C. Pro-subtilisin is rapidly autoprocessed into propeptide and mature subtilisin within 1 min even at 20°C. However, the subsequent degradation of propeptide proceeds much more slowly than that of G56S-propeptide. Propeptide is almost completely degraded only when it is incubated at 80°C for 30 min. It is not completely degraded for up to 3 h at 20, 40 and 60°C) [Pulido 2007b]
pH stability in Thermococcus kodakarensis: 2-12 (subtilisin-like serine protease is fully stable between pH 7-11, whereas it is not fully stable below pH 6 and above pH 12. It loses more than 85% of its activity below pH 3 and at pH 13. Subtilisin is fully stable between pH 2-12) [Foophow 2010]
Thermal stability in Thermococcus kodakarensis: 80 °C (subtilisin-like serine protease is stable at 80°C for at least 3. It loses activity at 90°C and 100°C with half-lives of more than 3 h and 100 min, respectively. Subtilisin loses its activity at 100°C with a half-life of 50 min) [Foophow 2010]; requirement of Ca2+ ions for the hyperthermostability of Tk-subtilisin.The Ca1, Ca6, and Ca7 ions, especially the Ca1 ion, contribute to the hyperthermostabilization of Tk-subtilisin [Uehara 2012]
Crystal structure in Thermococcus kodakarensis: pro-S255A crystallized in complex with Ca2+, by sitting-drop vapour-diffusion method, to 2.3 A resolution. Crystal belongs to space group I222, with unit cell parameters a = 92.69, b = 121.78, c = 77.53 A. Matthews coefficient is 2.6 A 3 Da-1 and the solvent content is 53.1%. [Tanaka 2006]; by sitting-drop, vapor-diffusion method. Crystal structures of the autoprocessed/unautoprocessed form and mature forms of subtilisin at 1.89 A and 1.70 A resolution, respectively. Crystals show a unique Ca2+-binding site and that the N-terminal region of the mature domain (Gly70Pro82), which binds tightly to the main body in the unautoprocessed form, is disordered and mostly truncated in the autoprocessed and mature forms, respectively. Crystal structure of the propeptide:S324A-subtilisin complex at 1.65 a resolution [Tanaka 2007]; by the sitting drop vapor diffusion method. Crystal structures of propeptides in complex with S324A-subtilisin. Conformation of the propeptide is altered by the mutation, such that nonglycine residues at position 56 assume a right-handed conformation and hydrophobic interactions at the core region decrease [Pulido 2007a]
Cloning in Thermococcus kodakarensis: overexpression of pro-S255A by pET25b in Escherichia coli BL21-Codon-Plus(DE3) [Tanaka 2006]; pET25b derivatives for overproduction of Pro-G56W, Pro-G56E, G56W-propeptide, and G56E-propeptide. G56W-propeptide overproduced in soluble form, while G56E-propeptide overproduced in insoluble form. S324A-subtilisin overproduced in inclusion bodies [Pulido 2007a]; Escherichia coli HB101 transformed with plasmid pBR1560 containing the wild-type prepro-subtilisin. G56S-propeptide and His-tagged G56S-propeptide overexpressed in Escherichia coli BL21-CodonPlus(DE3)-RIL transformed with vector pET25b and in Escherichia coli BL21(DE3) with vector pET28a, respectively [Pulido 2007b]; prosubtilisn, DELTAloop-subtilisin, DELTACa2-Pro-S324A, and DELTACa3-Pro-S324A cloned into pET25b vector and overexpressed in Escherichia coli in inclusion bodies [Takeuchi 2009]; the gene encoding the 1689 derivative without a putative N-terminal signal sequence, Pro-subtilisin-like serine protease (Met + Ala1-Gly640), ligated into pET25b vector, mutant Pro-S359A overexpressed in Escherichia coli BL21-CodonPlus(DE3)-RIL cells [Foophow 2010]
Purification in Thermococcus kodakarensis: pro-S255A purified in the presence of 8 M urea. Refolded by removing urea in the presence of Ca2+. Further purified by gel filtration [Tanaka 2006]; S324A-subtilisin and propeptide, by gel filtration [Tanaka 2007]; G56W-propeptide and G56E-propeptide, S324A-subtilisin purified in denatured form [Pulido 2007a]; G56S-propeptide and His-tagged G56S-propeptide purified by gel filtration [Pulido 2007b]; mutants purified in a urea-denatured form [Takeuchi 2009]; subtilisin-like serine protease and Pro-S359A, at 4°C, by sonication, centrifugation, ammonium sulfate precipitation and gel filtration [Foophow 2010]
Application in Thermococcus kodakarensis: Gly56 is required in stabilizing the propeptide fold. Stabilization of this fold leads to strong binding of the propeptide to subtilisin, high resistance of the propeptide to proteolytic degradation, and slow maturation of Pro-subtilisin [Pulido 2007a]; biotechnology (subtilisin-like serine protease has a great advantage over other proteases in high resistance to heat, denaturants, detergents and chelating agents and therefore has great potential for application in biotechnology fields) [Foophow 2010]
Names used in Thermococcus kodakarensis: subtilisin [Takeuchi 2009, Foophow 2010]; subtilisin-like serine protease [Foophow 2010, Uehara 2012]; Tk-subtilisin [Uehara 2012]

Protein in Alkalihalobacillus clausii: highest activity in late stationary growth phase in protein-rich medium at pH 10.5 [Kazan 2005]; isp (D0AB41) [Gamble 2011, Vevodova 2010, Gamble 2012]
Substrates and products in Alkalihalobacillus clausii: Hammarsten casein + H2O -> ? (activation energy for hydrolysis 10.59 kcal per mol) [Kazan 2005]; N-succinyl-L-Ala-L-Ala-L-L-Ala-4-nitroanilide + H2O -> ? (3.8% of the activity with N-succinyl-L-Ala-L-Ala-L-Pro-L-Phe-4-nitroanilide) [Kazan 2005]; N-succinyl-L-Ala-L-Ala-L-Pro-L-Leu-4-nitroanilide + H2O -> ? (19% of the activity with N-succinyl-L-Ala-L-Ala-L-Pro-L-Phe-4-nitroanilide) [Kazan 2005]; N-succinyl-L-Ala-L-Ala-L-Pro-L-Phe-4-nitroanilide + H2O -> ? [Kazan 2005]; N-succinyl-L-Ala-L-Ala-L-Val-4-nitroanilide + H2O -> ? (2.2% of the activity with N-succinyl-L-Ala-L-Ala-L-Pro-L-Phe-4-nitroanilide) [Kazan 2005]; Ala-Ala-Pro-Leu-4-nitroanilide + H2O -> Ala-Ala-Pro-Leu + 4-nitroaniline (low activity) [Gamble 2012]; Ala-Ala-Pro-Lys-4-nitroanilide + H2O -> Ala-Ala-Pro-Lys + 4-nitroaniline (low activity) [Gamble 2012]; Ala-Ala-Pro-Met-4-nitroanilide + H2O -> Ala-Ala-Pro-Met + 4-nitroaniline (low activity) [Gamble 2012]; Ala-Ala-Pro-Nle-4-nitroanilide + H2O -> Ala-Ala-Pro-Nle + 4-nitroaniline (low activity) [Gamble 2012]; Ala-Ala-Pro-Phe-4-nitroanilide + H2O -> Ala-Ala-Pro-Phe + 4-nitroaniline (low activity) [Gamble 2012]; Ala-Ala-Val-Ala-4-nitroanilide + H2O -> Ala-Ala-Val-Ala + 4-nitroaniline (low activity) [Gamble 2012]; Bovine serum albumin + H2O -> ? (poor substrate in native form, but can be digested in heat-denatured form) [Gamble 2012]; lactate dehydrogenase + H2O -> ? (poor substrate in native form, but can be digested in heat-denatured form) [Gamble 2012]; malate dehydrogenase + H2O -> ? (poor substrate in native form, but can be digested in heat-denatured form) [Gamble 2012]; substrate specificity, substrate docking simulations, overview. No activity with Ala-Ala-Pro-Glu-4-nitroanilide and Tyr-Val-Ala-Asp-4-nitroanilide. Substrate specificity and the role of stress signals such as divalent metal ions play roles in defining the proteolytic activity of Bacillus clausii intracellular subtilisin protease, molecular basis, overview. The enzyme unfolds under stress conditions. Heat-denatured whole proteins are found to be better substrates for the enzyme than the native forms [Gamble 2012]; Phe-Ala-Ala-Phe-4-nitroanilide + H2O -> Phe-Ala-Ala-Phe + 4-nitroaniline (highly preferred substrate) [Gamble 2012]
Metals and ions in Alkalihalobacillus clausii: Cu2+ (5 mM, 40% increase in activity) [Kazan 2005]; Ca2+ (is important for ISP activity through structural changes. The looped turn constituted by residues Ala180-Pro197 binds Ca2+. Removal of Ca2+ at sites close to the dimer interface and the S1 pocket are involved enzyme inhhibition by EDTA) [Gamble 2012]; metal ions are not involved in the subtilisin catalytic mechanism but are an important structural element [Gamble 2012]
Inhibitors (-) in Alkalihalobacillus clausii: not inhibitory: Tween-20, Tween-40, Tween-60, Tween-80 at 1%, sodium dodecylsulfate at 0.2%, for 1 h at 30°C. Not inhibitory: iodoacetate, ethylacetimide, phenylglyoxal, N-ethylmaleimide, N-bromosuccinimide [Kazan 2005]; phenylmethylsulfonyl fluoride (1 mM, 82% inhibition) [Kazan 2005]; N1-18[ISP] (synthetic peptide corresponding to the N-terminal extension behaves as a mixed noncompetitive inhibitor of active ISP) [Gamble 2011]; L-[(1R)-1-acetamido-2-(1-naphthyl)ethyl]boronic acid [Vevodova 2010]; N-acetyl-L-tryptophan amide (molecular dynamics simulations are performed with subtilisin in the presence and in the absence of an inhibitor both in hexane and in water. The inhibitor induces an open conformation of the S1 pocket that is maintained after the removal of the ligand in anhydrous, but not in aqueous, simulations. The analysis of fluctuations suggest that this behavior is caused by the decreased flexibility exhibited by subtilisin in hexane) [Vevodova 2010]; EDTA (inactivates the enzyme at 0.01 mM, the enzyme protein becomes less structured and potentially monomeric. Removal of Ca2+ at sites close to the dimer interface and the S1 pocket are involved enzyme inhhibition by EDTA) [Gamble 2012]
Ki in Alkalihalobacillus clausii: 0.001 mM for N1-18[ISP] (synthetic peptide corresponding to the N-terminal extension behaves as a mixed noncompetitive inhibitor of active ISP, pH and temperature not specified in the publication) [Gamble 2011]
KM in Alkalihalobacillus clausii: 0.000655 mM for N-succinyl-L-Ala-L-Ala-L-Pro-L-Phe-4-nitroanilide (37°C, pH 10.5) [Kazan 2005]
kcat in Alkalihalobacillus clausii: 35.5 s-1 for Hammarsten casein (37°C, pH 10.5) [Kazan 2005]; 70.2 s-1 for N-succinyl-L-Ala-L-Ala-L-Pro-L-Phe-4-nitroanilide (37°C, pH 10.5) [Kazan 2005]
Specific activity in Alkalihalobacillus clausii: 6852 µmol/min/mg (37°C, pH 10.5) [Kazan 2005]
Function in Alkalihalobacillus clausii: evolution (the enzyme belongs to a structurally distinct class of the subtilase family) [Gamble 2012]; substrate specificity and the role of stress signals such as divalent metal ions play roles in defining the proteolytic activity of Bacillus clausii intracellular subtilisin protease, molecular basis, overview. Heat-denatured whole proteins are found to be better substrates for the enzyme than the native forms. The S1, S2 and S4 sites form defined substrate binding pockets [Gamble 2012]; physiological function (modeling of intracellular subtilisin protease regulation within the cell) [Gamble 2012]
Localisation in Alkalihalobacillus clausii: intracellular [Gamble 2012]
Post-translational modification in Alkalihalobacillus clausii: proteolytic modification (prosequence regulates ISP activity through two distinct modes: active site blocking and catalytic triad rearrangement. The full-length proenzyme is inactive until specific proteolytic processing removes the first 18 amino acids that comprise the N-terminal extension, with processing appearing to be performed by ISP itself) [Gamble 2011]
Variants in Alkalihalobacillus clausii: S250A (inactive variant) [Vevodova 2010]
Subunits in Alkalihalobacillus clausii: x * 26500, SDS-PAGE [Kazan 2005]; dimer (MALDI-TOF, 2 * 34782 Da) [Vevodova 2010]; dimer [Gamble 2012]
Molecular weight in Alkalihalobacillus clausii: 26500 Da (x * 26500, SDS-PAGE) [Kazan 2005]; 31550 Da (mass spectroscopy, processed form) [Gamble 2011]; 34780 Da (MALDI-TOF) [Vevodova 2010]; 34782 Da (MALDI-TOF, 2 * 34782 Da) [Vevodova 2010]; 55000 Da (dimer, gel filtration) [Vevodova 2010]
pH optimum in Alkalihalobacillus clausii: 11.3 [Kazan 2005]
Temperature optimum in Alkalihalobacillus clausii: 60 °C (in absence of Ca2+) [Kazan 2005]; 70 °C (in presence of 5 mM Ca2+) [Kazan 2005]
pH stability in Alkalihalobacillus clausii: 1-3 (24 h, 76% loss of activity) [Kazan 2005]; 9-12.2 (30°C, stable for 24 h) [Kazan 2005]; 12.7 (24 h, 38% loss of activity) [Kazan 2005]
Thermal stability in Alkalihalobacillus clausii: 30-40 °C (pH 10.5, stable for 2 h) [Kazan 2005]; 50 °C (pH 10.5, 2 h, 85% residual activity) [Kazan 2005]
Crystal structure in Alkalihalobacillus clausii: structure of the processed protein is determined at 2.6 A resolution and compared with that of the full-length protein, in which the N-terminal extension binds back over the active site. A conserved proline introduces a backbone kink that shifts the scissile bond beyond reach of the catalytic serine and in addition the catalytic triad is disrupted. In the processed form, access to the active site is unblocked by removal of the N-terminal extension and the catalytic triad rearranges to a functional conformation [Gamble 2011]; subtilisin Carlsberg covalently bound to the inhibitor L-[(1R)-1-acetamido-2-(1-naphthyl)ethyl]boronic acid, refined at 2.65 A is used in the studies [Vevodova 2010]; the structure is determined to a resolution of 1.56 A. ISP from Bacillus clausii is dimeric, with residues from the C terminus making a major contribution to the dimer interface by crossing over to contact the partner subunit. A short N-terminal extension binds back across the active site to provide a potential novel regulatory mechanism of intrinsic proteolytic activity: a proline residue conserved throughout the ISPs introduces a kink in the polypeptide backbone that lifts the target peptide bond out of reach of the catalytic residues [Vevodova 2010]
Cloning in Alkalihalobacillus clausii: expressed in Escherichia coli [Vevodova 2010]
Purification in Alkalihalobacillus clausii: from culture filtrate [Kazan 2005]; using Ni-NTA chromatography [Vevodova 2010]
Names used in Alkalihalobacillus clausii: intracellular subtilisin protease [Gamble 2011, Gamble 2012]; ISP [Gamble 2011, Gamble 2012]; subtilisin [Vevodova 2010]; subtilisin A [Vevodova 2010]

Protein in Dichelobacter nodosus: bprV (A5EVD0), aprV2 (A5EXI3), bprB (Q46547) (bprV (A5EVD0): BprV; aprV2 (A5EXI3): AprV2; bprB (Q46547): BprB) [Wong 2010]; studied in [Wong 2011, Kennan 2010]
Substrates and products in Dichelobacter nodosus: N-methoxysuccinyl-Ala-Ala-Pro-Val-p-nitroanilide + H2O -> N-methoxysuccinyl-Ala-Ala-Pro-Val + p-nitroaniline [Wong 2010]; human fibronectin + H2O -> ? [Wong 2011]; insoluble elastin + H2O -> ? [Wong 2011]; Keratin + H2O -> ? [Wong 2011]; enzymes prefers cleaving after hydrophobic residues (and in particular P1 leucine) [Wong 2011]; N-methoxysuccinyl-Ala-Ala-Pro-Val-4-nitroanilide + H2O -> N-methoxysuccinyl-Ala-Ala-Pro-Val + 4-nitroaniline [Wong 2011]; beta subunit of haemoglobin + H2O -> ? [Kennan 2010]; Elastin + H2O -> ? [Kennan 2010]; serum albumin + H2O -> ? [Kennan 2010]; type I keratin + H2O -> ? [Kennan 2010]
Metals and ions in Dichelobacter nodosus: Ca2+ (required for catalysis) [Wong 2010]; Ca2+ (is required for catalysis) [Wong 2010]
KM in Dichelobacter nodosus: 3.13 mM for N-methoxysuccinyl-Ala-Ala-Pro-Val-4-nitroanilide (pH 8.5, 37°C) [Wong 2011]; 3.74 mM for N-methoxysuccinyl-Ala-Ala-Pro-Val-4-nitroanilide (pH 8.5, 37°C, mutant D182G) [Wong 2011]; 3.84 mM for N-methoxysuccinyl-Ala-Ala-Pro-Val-4-nitroanilide (pH 8.5, 37°C, wild-type) [Wong 2011]; 4.02 mM for N-methoxysuccinyl-Ala-Ala-Pro-Val-4-nitroanilide (pH 8.5, 37°C, mutant D180G/D182G) [Wong 2011]; 4.28 mM for N-methoxysuccinyl-Ala-Ala-Pro-Val-4-nitroanilide (pH 8.5, 37°C, mutant D180G) [Wong 2011]
kcat in Dichelobacter nodosus: 0.0064 s-1 for N-methoxysuccinyl-Ala-Ala-Pro-Val-4-nitroanilide (pH 8.5, 37°C) [Wong 2011]; 0.0074 s-1 for N-methoxysuccinyl-Ala-Ala-Pro-Val-4-nitroanilide (pH 8.5, 37°C, mutant D180G) [Wong 2011]; 0.0079 s-1 for N-methoxysuccinyl-Ala-Ala-Pro-Val-4-nitroanilide (pH 8.5, 37°C, mutant D182G) [Wong 2011]; 0.0089 s-1 for N-methoxysuccinyl-Ala-Ala-Pro-Val-4-nitroanilide (pH 8.5, 37°C) [Wong 2011]; 0.0089 s-1 for N-methoxysuccinyl-Ala-Ala-Pro-Val-4-nitroanilide (pH 8.5, 37°C, mutant D180G/D182G) [Wong 2011]
kcat/KM in Dichelobacter nodosus: 1.67 mM-1 s-1 for N-methoxysuccinyl-Ala-Ala-Pro-Val-4-nitroanilide (pH 8.5, 37°C) [Wong 2011]; 1.73 mM-1 s-1 for N-methoxysuccinyl-Ala-Ala-Pro-Val-4-nitroanilide (pH 8.5, 37°C, mutant D180G) [Wong 2011]; 2.11 mM-1 s-1 for N-methoxysuccinyl-Ala-Ala-Pro-Val-4-nitroanilide (pH 8.5, 37°C, mutant D182G) [Wong 2011]; 2.21 mM-1 s-1 for N-methoxysuccinyl-Ala-Ala-Pro-Val-4-nitroanilide (pH 8.5, 37°C, mutant D180G/D182G) [Wong 2011]; 2.84 mM-1 s-1 for N-methoxysuccinyl-Ala-Ala-Pro-Val-4-nitroanilide (pH 8.5, 37°C) [Wong 2011]
Specific activity in Dichelobacter nodosus: the virulent protease BprV is more efficient than its sequence homolog BprB [Wong 2011]
Function in Dichelobacter nodosus: physiological function (strains causing benign footrot secrete AprB2) [Wong 2010]; physiological function (strains causing benign footrot secrete subtilisin-like protease BprB) [Wong 2010]; physiological function (strains causing virulent footrot secrete the subtilisin-like protease AprV2) [Wong 2010]; physiological function (strains causing virulent footrot secrete the subtilisin-like protease BprV) [Wong 2010]; malfunction (using a protease mutant of Dichelobacter nodosus it is shown in a sheep virulence model that AprV2 is required for virulence) [Kennan 2010]
Variants in Dichelobacter nodosus: D180G (mutant using substrate N-methoxysuccinyl-Ala-Ala-Pro-Val-4-nitroanilide Km similar to wild-type, kcat value enhanced, kcat/Km value enhanced by 4%) [Wong 2011]; D180G/D182G (using substrate N-methoxysuccinyl-Ala-Ala-Pro-Val-4-nitroanilide Km similar to wild-type, kcat value highly enhanced, kcat/Km value enhanced by 33%) [Wong 2011]; D182G (using substrate N-methoxysuccinyl-Ala-Ala-Pro-Val-4-nitroanilide Km similar to wild-type, kcat value enhanced, kcat/Km value enhanced by 27%) [Wong 2011]; DELTA83-99 (truncation mutant is not functional) [Kennan 2010]; Y92A (mutant shows decreased elastin degradation) [Kennan 2010]; Y92D (mutant shows decreased elastin degradation) [Kennan 2010]; Y92F (mutant shows increased elastin degradation) [Kennan 2010]; Y92L (mutant shows decreased elastin degradation) [Kennan 2010]
pH optimum in Dichelobacter nodosus: 8.5 (assay at) [Wong 2011]
Temperature optimum in Dichelobacter nodosus: 25 °C (assay with human fibronectin) [Wong 2011]; 37 °C (assay with N-methoxysuccinyl-Ala-Ala-Pro-Val-4-nitroanilide) [Wong 2011]
Crystal structure in Dichelobacter nodosus: by the hanging-drop vapour-diffusion method. Crystals of AprB2 diffract to 1.7 A resolution. The crystals belong to space group P1, with unit-cell parameters a = 42.7, b = 45.8, c = 45.7 A , alpha = 98.4, beta = 114.0, gamma = 114.6. The crystals contain one molecule in the asymmetric unit, with a solvent content of 36% [Wong 2010]; by the hanging-drop vapour-diffusion method. Crystals of AprV2 diffract to 2.0 A resolution. The crystals belong to space group P1, with unit-cell parameters a = 43.1, b = 46.0, c = 47.2 A , alpha = 97.8, beta = 115.2, gamma = 115.2. The crystals contain one molecule in the asymmetric unit, with a solvent content of ca. 36% [Wong 2010]; by the hanging-drop vapour-diffusion method. Crystals of BprB diffract to 1.8 A resolution. The crystals belong to space group P21, with unit-cell parameters a = 38.5, b = 90.5, c = 44.1 A , beta = 109.9. The crystals contain one molecule in the asymmetric unit, with a solvent content of 36% [Wong 2010]; by the hanging-drop vapour-diffusion method. Crystals of BprV diffract to 2.0 A resolution. The crystals belong to space group P21, with unit-cell parameters a = 38.5, b = 89.6, c = 47.7 A , beta = 113.6. The crystals contain one molecule in the asymmetric unit, with a solvent content of 40% [Wong 2010]; data reveal that that the S1 pocket of BprB is less hydrophobic but bigger than that of basic protease BprV (sequence homologue) [Wong 2011]; data reveal that that the S1 pocket of BprV is more hydrophobic but smaller than that of basic protease BprB [Wong 2011]; crystal structure shows that an unusual extended disulfhide-tethered loop functions as an exosite, mediating effective enzyme-substrate interactions. The disulphide bond and Tyr92, which is located at the exposed end of the loop, is functionally important [Kennan 2010]

References:
[Goddette 1992] Goddette, D.W.; Paech, C.; Yang, S.S.; Mielenz, J.R.; Bystroff, C.; Wilke, M.E.; Fletterick, R.J. The crystal structure of the Bacillus lentus alkaline protease, subtilisin BL, at 1.4 A resolution (1992), J. Mol. Biol., 228, 580-595.
[Betzel 1992] Betzel, C.; Klupsch, S.; Papendorf, G.; Hastrup, S.; Branner, S.; Wilson, K.S. Crystal structure of the alkaline proteinase Savinase from Bacillus lentus at 1.4 A resolution (1992), J. Mol. Biol., 223, 427-445.
[Kuhn 1998] Kuhn, P.; Knapp, Mark; Soltis, S.M.; Ganshaw, G.; Thoene, M.; Bott, R. The 0.78 A structure of a serine protease: Bacillus lentus subtilisin (1998), Biochemistry, 37, 13446-13452.
[DeSantis 1998] DeSantis, G.; Berglund, P.; Stabile, M.R.; Gold, M.; Jones, J.B. Site-directed mutagenesis combined with chemical modification as a strategy for altering the specificity of the S1 an S1'pockets of subtilisin Bacillus lentus (1998), Biochemistry, 37, 5968-5973.
[DeSantis 1999] DeSantis, G.; Shang, X.; Jones, J.B. Toward tailoring of the S1 pocket of subtilisin B. lentus: Chemical modification of mutant enzymes as a strategy for removing specifiity limitations (1999), Biochemistry, 38, 13391-13397.
[Davis 1999] Davis, B.G.; Khumtaveeporn, K.; Bott, R.R.; Jones, J.B. Altering the specificity of subtilisin Bacillus lentus through the introduction of positive charge at single amino acid sites (1999), Bioorg. Med. Chem., 7, 2303-2311.
[Webb 2000] Webb, J.N.; Carpenter, J.F.; Randolph, T.W. Stability of subtilisin and lysozyme under high hydrostatic pressure (2000), Biotechnol. Prog., 16, 630-636.
[Kazan 2005] Kazan, D.; Denizci, A.A.; Oner, M.N.; Erarslan, A. Purification and characterization of a serine alkaline protease from Bacillus clausii GMBAE 42 (2005), J. Ind. Microbiol. Biotechnol., 32, 335-344.
[Chaparro-Riggers 2005] Chaparro-Riggers, J.F.; Breves, R.; Michels, A.; Maurer, K.; Bornscheuer, U. A GFP-based assay for the determination of hydrolytic activity and substrate specificity of subtilisins under washing conditions (2005), J. Mol. Catal. B, 35, 74-77.
[Tindbaek 2004] Tindbaek, N.; Svendsen, A.; Oestergaard, P.R.; Draborg, H. Engineering a substrate-specific cold-adapted subtilisin (2004), Protein Eng. Des. Sel., 17, 149-156.
[Tanaka 2006] Tanaka, S.; Saito, K.; Chon, H.; Matsumura, H.; Koga, Y.; Takano, K.; Kanaya, S. Crystallization and preliminary X-ray diffraction study of an active-site mutant of pro-Tk-subtilisin from a hyperthermophilic archaeon (2006), Acta Crystallogr. Sect. F, 62, 902-905.
[Tanaka 2007] Tanaka, S.; Matsumura, H.; Koga, Y.; Takano, K.; Kanaya, S. Four new crystal structures of Tk-subtilisin in unautoprocessed, autoprocessed and mature forms: insight into structural changes during maturation (2007), J. Mol. Biol., 372, 1055-1069.
[Pulido 2007a] Pulido, M.A.; Tanaka, S.; Sringiew, C.; You, D.J.; Matsumura, H.; Koga, Y.; Takano, K.; Kanaya, S. Requirement of left-handed glycine residue for high stability of the Tk-subtilisin propeptide as revealed by mutational and crystallographic analyses (2007), J. Mol. Biol., 374, 1359-1373.
[Pulido 2007b] Pulido, M.A.; Koga, Y.; Takano, K.; Kanaya, S. Directed evolution of Tk-subtilisin from a hyperthermophilic archaeon: identification of a single amino acid substitution responsible for low-temperature adaptation (2007), Protein Eng. Des. Sel., 20, 143-153.
[Wong 2010] Wong, W.; Kennan, R.M.; Rosado, C.J.; Rood, J.I.; Whisstock, J.C.; Porter, C.J. Crystallization of the virulent and benign subtilisin-like proteases from the ovine footrot pathogen Dichelobacter nodosus (2010), Acta Crystallogr. Sect. F, 66, 289-293.
[Takeuchi 2009] Takeuchi, Y.; Tanaka, S.; Matsumura, H.; Koga, Y.; Takano, K.; Kanaya, S. Requirement of a unique Ca(2+)-binding loop for folding of Tk-subtilisin from a hyperthermophilic archaeon (2009), Biochemistry, 48, 10637-10643.
[Foophow 2010] Foophow, T.; Tanaka, S.; Koga, Y.; Takano, K.; Kanaya, S. Subtilisin-like serine protease from hyperthermophilic archaeon Thermococcus kodakaraensis with N- and C-terminal propeptides (2010), Protein Eng. Des. Sel., 23, 347-355.
[Wong 2011] Wong, W.; Wijeyewickrema, L.C.; Kennan, R.M.; Reeve, S.B.; Steer, D.L.; Reboul, C.; Smith, A.I.; Pike, R.N.; Rood, J.I.; Whisstock, J.C.; Porter, C.J. The S1 pocket of a bacterial derived subtilisin-like protease underpins effective tissue destruction (2011), J. Biol. Chem., 286, 42180-42187.
[Kennan 2010] Kennan, R.; Wong, W.; Dhungyel, O.; Han, X.; Wong, D.; Parker, D.; Rosado, C.; Law, R.; McGowan, S.; Reeve, S.; Levina, V.; Powers, G.; Pike, R.; Bottomley, S.; Ian Smith, A.; Marsh, I.; Whittington, R.; Whisstock, J.; Porter, C.; Rood, J. The subtilisin-like protease AprV2 is required for virulence and uses a novel disulphide-tethered exosite to bind substrates (2010), PLoS Pathog., 6, e1001210.
[Gamble 2011] Gamble, M.; Kuenze, G.; Dodson, E.J.; Wilson, K.S.; Jones, D.D. Regulation of an intracellular subtilisin protease activity by a short propeptide sequence through an original combined dual mechanism (2011), Proc. Natl. Acad. Sci. USA, 108, 3536-3541.
[Vevodova 2010] Vevodova, J.; Gamble, M.; Kuenze, G.; Ariza, A.; Dodson, E.; Jones, D.D.; Wilson, K.S. Crystal structure of an intracellular subtilisin reveals novel structural features unique to this subtilisin family (2010), Structure, 18, 744-755.
[Uehara 2012] Uehara, R.; Takeuchi, Y.; Tanaka, S.; Takano, K.; Koga, Y.; Kanaya, S. Requirement of Ca(2+) ions for the hyperthermostability of Tk-subtilisin from Thermococcus kodakarensis (2012), Biochemistry, 51, 5369-5378.
[Gamble 2012] Gamble, M.; Kuenze, G.; Brancale, A.; Wilson, K.S.; Jones, D.D. The role of substrate specificity and metal binding in defining the activity and structure of an intracellular subtilisin (2012), FEBS open bio, 2, 209-215.